Rpn2: innate immunity interactions
Curated in InnateDB. Organism: Mus musculus.

- Eed physically associates with Rpn2 (physical association). coimmunoprecipitation, stem cell, embryo, PMID 24457600